MNXR152584: quinol--cytochrome-c reductase

Reaction: 2 Ferricytochrome c (MNXM1108007) + ubiquinol-2 (MNXM13204) = ubiquinone-2 (MNXM723089) + 2 Ferricytochrome c (MNXM731954)
Not balanced or not checked.
Compounds:
- Ferricytochrome c (MNXM1108007; sabiorkM:1937), C42H52FeN8O6S2, charge 1, SMILES CN=C(O)C(N)CSC(C)C1=C(C)/C2=C/C3=C(C(C)SCC(N)C(=O)[N-]C)C(C)=C(/C=C4NC(=C\C5=N/C(=C\C1=N2)C(C)=C5CCC(=O)O)/C(CCC(=O)[O-])=C\4C)N3.[Fe+3]
- ubiquinol-2 (MNXM13204; chebi:167578), C19H28O4, charge 0, SMILES COC1=C(O)C(C)=C(C/C=C(\C)CCC=C(C)C)C(O)=C1OC
- ubiquinone-2 (MNXM723089; chebi:46372), C19H26O4, charge 0, SMILES COC1=C(OC)C(=O)C(C/C=C(\C)CCC=C(C)C)=C(C)C1=O
- Ferricytochrome c (MNXM731954; biggM:ficytC), C42H52FeN8O6S2, charge 1, SMILES CNC(=O)C(N)CSC(C)C1=C2/C=C3\N=C(/C=C4[N-]C(=C\C5=N/C(=C\C(=C1C)[N-]2)C(C)=C5CCC(=O)O)\C(CCC(=O)O)=C\4C)C(C(C)SCC(N)C(=O)NC)=C3C.[Fe+3]
EC numbers: 7.1.1.8 (quinol--cytochrome-c reductase)

The same reaction in each source database:
- SABIO-RK 565: 2 Ferricytochrome c + Ubiquinol = 2 Ferrocytochrome c + Ubiquinone
